L-arginine biosynthesis in Burkholderia orbicola (strain MC0-3)

Class: Amino-acid biosynthesis

Sub-pathway: L-arginine from L-ornithine and carbamoyl phosphate
Step 2 of 3: Argininosuccinate synthase, gene argG (Bcenmc03_3809), UniProt B1K5H3, EC 6.3.4.5
  L-citrulline + L-aspartate + ATP = 2-(N(omega)-L-arginino)succinate + AMP + diphosphate + H(+) [RHEA:10932]
  Location: Cytoplasm
  Evidence for the pathway: by sequence model
Step 3 of 3: Argininosuccinate lyase, gene argH (Bcenmc03_2434), UniProt B1JWR5, EC 4.3.2.1
  2-(N(omega)-L-arginino)succinate = fumarate + L-arginine [RHEA:24020]
  Location: Cytoplasm
  Evidence for the pathway: by sequence model

Sub-pathway: N(2)-acetyl-L-ornithine from L-glutamate
Step 2 of 4: Acetylglutamate kinase, gene argB (Bcenmc03_3112), UniProt B1K0G5, EC 2.7.2.8
  N-acetyl-L-glutamate + ATP = N-acetyl-L-glutamyl 5-phosphate + ADP [RHEA:14629]
  Location: Cytoplasm
  Function: Catalyzes the ATP-dependent phosphorylation of N-acetyl-L-glutamate.
  Evidence for the pathway: by sequence model
Step 3 of 4: N-acetyl-gamma-glutamyl-phosphate reductase, gene argC (Bcenmc03_4530), UniProt B1K264, EC 1.2.1.38
  N-acetyl-L-glutamate 5-semialdehyde + phosphate + NADP(+) = N-acetyl-L-glutamyl 5-phosphate + NADPH + H(+) [RHEA:21588]
  Location: Cytoplasm
  Evidence for the pathway: by sequence model
